rbb4l (ZFIN:ZDB-GENE-030131-848)
Organism: Danio rerio
Type: Gene Ontology causal activity model

Annotated activities:
- rbbp7 acts causally upstream of or within fin regeneration [PMID 24779377]
- rbbp7 acts causally upstream of or within hematopoietic progenitor cell differentiation [PMID 24240475]